Curated chemical-gene interactions, Comparative Toxicogenomics Database
Organism: organism not stated

Interactions in context:
- the compound binds to and results in decreased activity of TACR1 protein (PMID 14511336, 14585802, 7658588)

Compound: SR 140333 (MeSH C085215)
